CTP biosynthesis via salvage pathway in Vibrio vulnificus (strain CMCP6)

Class: Pyrimidine metabolism

Sub-pathway: CTP from cytidine
Step 1 of 3: Uridine kinase, gene udk (VV1_3025), UniProt Q8D8F4, EC 2.7.1.48
  uridine + ATP = UMP + ADP + H(+) [RHEA:16825]
  cytidine + ATP = CMP + ADP + H(+) [RHEA:24674]
  Location: Cytoplasm
  Evidence for the pathway: by sequence model
